MNXR104130: reaction in the MetaNetX namespace

Reaction: 4 CMP (MNXM1103302) + S4lncl4n4m2masn (MNXM165145) = 4 CMP-N-acetyl-beta-neuraminate (MNXM1103953) + Lncl4n4m2masn (MNXM164895)
Not balanced or not checked.

The same reaction in each source database:
- BiGG S23TN14g: 4 H+ + 4 CMP C9H12N3O8P + S4lncl4n4m2masn[g] = 4 CMP-N-acetylneuraminate + Lncl4n4m2masn[g]
